MGAT4B (Homo sapiens): relations recorded in KEGG
These relations were computed from reaction records, so a cited paper may support only one of the underlying steps.

MGAT4B catalyses a step that follows the step catalysed by B3GLCT; B4GALT5; ENTPD3; EXTL3; GBGT1; GCNT3; GCNT4; GXYLT1; GYS2; LFNG; MGAT5B; OGT; PLOD3; PNPT1; POGLUT1; POMGNT1.
MGAT4B catalyses a step that precedes the step catalysed by AK3; B3GLCT; ENTPD3; ENTPD5; EXTL3; GBGT1; GCNT3; GCNT4; GXYLT1; LFNG; MGAT5B; OGT; PLOD3; PNPT1; POGLUT1; POMGNT1.